DSC2 mutation
KEGG variant 1824v1, Homo sapiens
Type: Loss of function
Gene: DSC2  desmocollin-2 isoform Dsc2a preproprotein

Variations
- mutations; OmimVar: 125645

Networks
- Cytoskeleton in muscle cells (nt06539)
- Cadherin signaling (nt06549)

Diseases
- Arrhythmogenic right ventricular cardiomyopathy (H00293)

References
- Gehmlich K et al. Mechanistic insights into arrhythmogenic right ventricular cardiomyopathy caused by desmocollin-2 mutations. Cardiovasc Res 90:77-87 (2011) doi:10.1093/cvr/cvq353
